# cis-1,2-Dihydroxy-1,2-dihydro-8-carboxynaphthalene <=> 1,2-Dihydroxy-8-carboxynaphthalene
KEGG reaction R06920

[Equation]
cis-1,2-Dihydroxy-1,2-dihydro-8-carboxynaphthalene <=> 1,2-Dihydroxy-8-carboxynaphthalene

[Compounds]
cis-1,2-Dihydroxy-1,2-dihydro-8-carboxynaphthalene (C14092, C11H10O4)
1,2-Dihydroxy-8-carboxynaphthalene (C14093, C11H8O4)

[Substrate-product pairs]
cis-1,2-Dihydroxy-1,2-dihydro-8-carboxynaphthalene / 1,2-Dihydroxy-8-carboxynaphthalene (RC00891)

[Pathways]
Naphthalene degradation (map00626)
Microbial metabolism in diverse environments (map01120)

[Enzymes]
(EC 1.1.-.-)

[Comment]
cis-1,2-dihydroxy-1,2-dihydro-8-carboxynaphthalene dehydrogenase
